Reaction pattern (SMIRKS) and its reactant and product patterns
[#7;AH2][c:1]1[c:4][c:5][c:6](-[$([O]([H])),$([N+](-[O-])=O):7])[c:8][c:9]1
[#8]([H])-[c:1]1[c:4][c:5][c:6](-[$([O]([H])),$([N+](-[O-])=O):7])[c:8][c:9]1

Rule 4-Nitroaniline derivative + 2-Aminophenol derivative + 4-Aminophenol derivative + 3-Aminophenol derivative + o-Benzoquinone derivative > 4-Nitrophenol derivative + vic-Dihydroxybenzenoid + 1,4-Dihydroxybenzenoid + 1,3-Dihydroxybenzenoid: [#7;AH2][c:1]1[c:4][c:5][c:6](-[$([O]([H])),$([N+](-[O-])=O):7])[c:8][c:9]1>>[#8]([H])-[c:1]1[c:4][c:5][c:6](-[$([O]([H])),$([N+](-[O-])=O):7])[c:8][c:9]1